trans-lesqueroloyl-CoA (cpd33399) in ModelSEED biochemistry

formula C41H66N7O18P3S, charge -4, mass 1069.99; SMILES CCCCCC[C@@H](O)C/C=C\CCCCCCC/C=C/C(=O)SCCNC(=O)CCNC(=O)[C@H](O)C(C)(C)COP(=O)([O-])OP(=O)([O-])OC[C@H]1O[C@@H](n2cnc3c(N)ncnc32)[C@H](O)[C@@H]1OP(=O)([O-])[O-]; InChIKey FGRJEQCMQCQUQF-FSCWMUMRSA-J

MetaCyc CPD-15370

Formed in:
- 3R-hydroxy-lesqueroloyl-CoA <=> H2O + trans-lesqueroloyl-CoA (rxn44687)
Consumed in:
- NADPH + H+ + trans-lesqueroloyl-CoA => NADP + lesqueroloyl-CoA (rxn43302)